Organism: Homo sapiens (Human)

Member: 2-aminomuconic semialdehyde dehydrogenase, gene ALDH8A1, UniProt Q9H2A2, EC 1.2.1.32
  2-aminomuconate 6-semialdehyde + NAD(+) + H2O = (2Z,4E)-2-aminomuconate + NADH + 2 H(+) [RHEA:14469] PMID:29703752
  Location: Cytoplasm
  Evidence for the pathway: curator inference (PMID:29703752)

Sub-pathway: L-alanine and anthranilate from L-kynurenine
Step 1 of 1: Kynureninase, gene KYNU, UniProt Q16719, EC 3.7.1.3
  L-kynurenine + H2O = anthranilate + L-alanine + H(+) [RHEA:16813] PMID:11985583, PMID:17300176, PMID:8706755, PMID:9180257
  3-hydroxy-L-kynurenine + H2O = 3-hydroxyanthranilate + L-alanine + H(+) [RHEA:25143] PMID:11985583, PMID:17300176, PMID:28792876, PMID:8706755, PMID:9180257
  Cofactors: pyridoxal 5'-phosphate
  Regulation: Inhibited by o-methoxybenzoylalanine (OMBA).
  Location: Cytoplasm, cytosol
  Function: Catalyzes the cleavage of L-kynurenine (L-Kyn) and L-3-hydroxykynurenine (L-3OHKyn) into anthranilic acid (AA) and 3-hydroxyanthranilic acid (3-OHAA), respectively. Has a preference for the L-3-hydroxy form. Also has cysteine-conjugate-beta-lyase activity.
  Evidence for the pathway: by sequence model

Sub-pathway: kynurenate from L-kynurenine
Step 1 of 2: Kynurenine--oxoglutarate transaminase 1, gene KYAT1, UniProt Q16773, EC 2.6.1.7, 4.4.1.13, 2.6.1.64
  L-kynurenine + 2-oxoglutarate => kynurenate + L-glutamate + H2O [RHEA:65560] PMID:19338303, PMID:28097769
  3-phenylpyruvate + L-glutamine = 2-oxoglutaramate + L-phenylalanine [RHEA:17593] PMID:7883047
  an S-substituted L-cysteine + H2O => a thiol + pyruvate + NH4(+) [RHEA:18121] PMID:7883047
  Cofactors: pyridoxal 5'-phosphate
  Regulation: Inhibited by tryptophan, indole-3-pyruvic acid, 3-indolepropionic acid, DL-indole-3-lactic acid, indole-3-acetic acid (IAC), amino-oxyacetate (AOAA), aminooxy-phenylpropionic acid (AOPP) and Tris.
  Location: Cytoplasm, cytosol
  Evidence for the pathway: experimental (PMID:19338303, PMID:28097769)
Step 1 of 2: Kynurenine--oxoglutarate transaminase 3, gene KYAT3, UniProt Q6YP21, EC 2.6.1.7, 4.4.1.13, 2.6.1.63
  L-kynurenine + 2-oxoglutarate => kynurenate + L-glutamate + H2O [RHEA:65560]
  L-kynurenine + glyoxylate => kynurenate + glycine + H2O [RHEA:65896]
  3-hydroxy-L-kynurenine + glyoxylate => xanthurenate + glycine + H2O [RHEA:65900]
  an S-substituted L-cysteine + H2O => a thiol + pyruvate + NH4(+) [RHEA:18121]
  Cofactors: pyridoxal 5'-phosphate
  Function: Catalyzes the irreversible transamination of the L-tryptophan metabolite L-kynurenine to form kynurenic acid (KA), an intermediate in the tryptophan catabolic pathway which is also a broad spectrum antagonist of the three ionotropic excitatory amino acid receptors among others. May catalyze the beta-elimination of S-conjugates and Se-conjugates of L-(seleno)cysteine, resulting in the cleavage of the C-S or C-Se bond. Has transaminase activity towards L-kynurenine, tryptophan, phenylalanine, serine, cysteine, methionine, histidine, glutamine and asparagine with glyoxylate as an amino group acceptor (in vitro). Has lower activity with 2-oxoglutarate as amino group acceptor (in vitro).
  Evidence for the pathway: by similarity

Pathway: L-kynurenine degradation (amino-acid degradation) in Homo sapiens (Human).
